N(7)-methylguanine-tRNA biosynthesis in Drosophila simulans (Fruit fly)

Class: tRNA modification

Member: tRNA (guanine-N(7)-)-methyltransferase, gene GD16394, UniProt B4R338, EC 2.1.1.33
  guanosine(46) in tRNA + S-adenosyl-L-methionine = N(7)-methylguanosine(46) in tRNA + S-adenosyl-L-homocysteine [RHEA:42708]
  Location: Nucleus
  Function: Catalyzes the formation of N(7)-methylguanine at position 46 (m7G46) in tRNA.
  Evidence for the pathway: by sequence model
